(S)-2-Hydroxyacid
KEGG compound C15565
Also called: (S)-2-Hydroxy acid; (S)-2-Hydroxyalkanoic acid; (S)-2-Hydroxycarboxylic acid; (2S)-2-Hydroxycarboxylate

[Properties]
* Formula: C2H3O3R

[Reactions]
* (S)-2-Hydroxyacid + Oxygen <=> 2-Oxo acid + Hydrogen peroxide (R01341, EC 1.1.3.15)
* (R)-2-Haloacid + H2O <=> (S)-2-Hydroxyacid + Halide (R07308, EC 3.8.1.10, 3.8.1.9)
* (S)-2-Haloacid + H2O <=> (S)-2-Hydroxyacid + Halide (R07309, EC 3.8.1.11)
* (S)-2-Hydroxyacid + NAD+ <=> 2-Oxo acid + NADH + H+ (R10189, EC 1.1.1.337, 1.1.1.375)
* (S)-2-Hydroxyacid + NADP+ <=> 2-Oxo acid + NADPH + H+ (R10786, EC 1.1.1.375)

[Comment]
* Generic compound in reaction hierarchy

[Cross-references]
* PubChem: 17396557
